One subsystem of Larocque2014 - Clostridium metabolic network reconstruction (BioModels MODEL1407050000), a genome-scale metabolic model of Clostridioides difficile 630: 6 reactions.

1. ferredoxin-nitrite reductase, EC 1.7.7.1
   2 H2O + ammonia + 6 oxidized ferredoxin ⇌ 6 H+ + nitrite + 6 reduced ferredoxin  (cytosol)

2. ferredoxin-nitrate reductase, EC 1.7.7.2
   H2O + nitrite + 2 oxidized ferredoxin ⇌ 2 reduced ferredoxin + nitrate  (cytosol)

3. nitrate reductase, EC 1.7.99.4
   NAD+ + 3 H+ + nitrate → H2O + NADH + nitrite  (cytosol)

4. nitrite reductase [NADPH], EC 1.7.1.4
   3 H+ + 3 NADPH + nitrite → 2 H2O + ammonia + 3 NADP+  (cytosol)

5. nitrite reductase [NADH], EC 1.7.1.4
   3 NADH + 3 H+ + nitrite → 2 H2O + 3 NAD+ + ammonia  (cytosol)

6. ammonia:NAD+ oxidoreductase, EC 1.7.99.1
   H2O + NAD+ + ammonia ⇌ NADH + H+ + Hydroxylamine  (cytosol)

Subsystem: Nitrite metabolism